MNXR133536: exo-(1->4)-alpha-D-glucan lyase

Reaction: 1,5-anhydro-D-fructose (MNXM1060) + 3,5-dichlorophenol (MNXM164200) = 3,5-Dichlorophenyl-alpha-D-glucopyranoside (MNXM166097)
Not balanced or not checked.
Compounds:
- 1,5-anhydro-D-fructose (MNXM1060; chebi:16715), C6H10O5, charge 0, SMILES O=C1CO[C@H](CO)[C@@H](O)[C@@H]1O
- 3,5-dichlorophenol (MNXM164200; chebi:88214), C6H4Cl2O, charge 0, SMILES OC1=CC(Cl)=CC(Cl)=C1
- 3,5-Dichlorophenyl-alpha-D-glucopyranoside (MNXM166097; sabiorkM:23002)
EC numbers: 4.2.2.13 (exo-(1->4)-alpha-D-glucan lyase)

The same reaction in each source database:
- SABIO-RK 7899: 3,5-Dichlorophenyl-alpha-D-glucopyranoside = 1,5-Anhydro-D-fructose + 3,5-Dichlorophenol
